lurap1 (ZFIN:ZDB-GENE-070928-35)
Organism: Danio rerio
Type: Gene Ontology causal activity model

Annotated activities:
- lurap1 has no recorded molecular function [no data found: GO_REF:0000015]
- lurap1 acts causally upstream of or within muscle tissue morphogenesis [genetic interaction: PMID 27824130]
- lurap1 acts causally upstream of or within cell-matrix adhesion [mutant phenotype: PMID 27824130]
- lurap1 acts causally upstream of or within Golgi organization [mutant phenotype: PMID 27824130]
Other statements:
- lurap1 has no recorded location [no data found: GO_REF:0000015]